Reactions with no subsystem in Rothia mucilaginosa ATCC 25296 (part 6 of 6)
Subsystem of iRM23NL: Genome-scale metabolic model of Rothia mucilaginosa DSM20746 (BioModels MODEL2310240001), a genome-scale metabolic model of Rothia mucilaginosa ATCC 25296. It holds 690 reactions and 219 genes.

561. Na+/Proline-L symporter (PROt4)
   Sodium [extracellular space] + L-Proline [extracellular space] => Sodium [cytosol] + L-Proline [cytosol]
   Genes: putP
   Rhea 28967, 28968; MetaNetX MNXR103197

562. L-proline transport via diffusion (extracellular to periplasm) (PROtex)
   L-Proline [extracellular space] => L-Proline [periplasm]
   MetaNetX MNXR103213

563. L-proline transport via ABC system (periplasm) (PROabcpp)
   ATP [cytosol] + H2O [cytosol] + L-Proline [periplasm] => ADP [cytosol] + H+ [cytosol] + Phosphate [cytosol] + L-Proline [cytosol]
   Genes: ROTMU0001_RS03870 or ROTMU0001_RS07955
   Rhea 29815, 29816; MetaNetX MNXR103210

564. Na+/Proline-L symporter (periplasm) (PROt4pp)
   Sodium [periplasm] + L-Proline [periplasm] => Sodium [cytosol] + L-Proline [cytosol]
   Genes: putP
   Rhea 28967, 28968; MetaNetX MNXR103197

565. Quinate dehydrogenase  NADP (QUIDHy)
   NADP+ + Quinate <=> 3-Dehydroquinate + H+ + NADPH  (cytosol)

566. R1PI
   2-Deoxy-D-ribose 1-phosphate + 2 H+ <=> 2-deoxy-alpha-D-ribose 1-phosphate  (cytosol)

567. PPM2_2
   2-deoxy-alpha-D-ribose 1-phosphate => 2-Deoxy-D-ribose 5-phosphate + 2 H+  (cytosol)

568. Raffinose transport in via proton symport (RAFFINt2)
   H+ [extracellular space] + Raffinose [extracellular space] => H+ [cytosol] + Raffinose [cytosol]
   MetaNetX MNXR103416

569. Raffinose hydrolyzing enzyme (RAFH), EC 3.2.1.26
   H2O + Raffinose => D-Fructose + Melibiose  (cytosol)
   Genes: ROTMU0001_RS04435
   MetaNetX MNXR143330

570. 3R  3 Hydroxyacyl CoANADP oxidoreductase (RHACOAR60), EC 1.1.1.36
   3-Oxohexanoyl-CoA + H+ + NADPH <=> (R)-Hydroxyhexanoyl-CoA + NADP+  (cytosol)
   MetaNetX MNXR104023

571. 3 hydroxyacyl Coa dehydratase   3R  3 hydroxyhexanoyl CoA (RECOAH2)
   (R)-Hydroxyhexanoyl-CoA <=> H2O + Trans-Hex-2-enoyl-CoA  (cytosol)

572. Riboflavin transport in via proton symport (RIBFLVt2)
   H+ [extracellular space] + Riboflavin C17H20N4O6 [extracellular space] => H+ [cytosol] + Riboflavin C17H20N4O6 [cytosol]
   MetaNetX MNXR104030

573. Salmochelin S4 Fe III transport via ton system extracellular (SALCHS4FEtonex)
   H+ [periplasm] + Salmochelin-S4-Fe-III [extracellular space] => H+ [cytosol] + Salmochelin-S4-Fe-III [periplasm]
   MetaNetX MNXR104258

574. Salmochelin S4 Fe III transport via ABC system periplasm (SALCHS4FEabcpp)
   ATP [cytosol] + H2O [cytosol] + Salmochelin-S4-Fe-III [periplasm] => ADP [cytosol] + H+ [cytosol] + Phosphate [cytosol] + Salmochelin-S4-Fe-III [cytosol]
   Genes: ROTMU0001_RS00125 and ROTMU0001_RS07555 and ROTMU0001_RS00120
   MetaNetX MNXR104256

575. Salmochelin S4 Fe III reduction Fe III unloading (SALCHS4FER1)
   FADH2 + 2 Salmochelin-S4-Fe-III => FAD + 2 Fe2+ + 4 H+ + 2 Salmochelin-S4  (cytosol)
   MetaNetX MNXR104253

576. Salmochelin S4 transport via ABC system periplasm (SALCHS4abcpp)
   ATP [cytosol] + H2O [cytosol] + Salmochelin-S4 [cytosol] => ADP [cytosol] + H+ [cytosol] + Phosphate [cytosol] + Salmochelin-S4 [periplasm]
   Genes: ROTMU0001_RS03930
   MetaNetX MNXR104260

577. Salmochelin S4 transport secretion periplasm (SALCHS4tex)
   H+ [periplasm] + Salmochelin-S4 [periplasm] => H+ [cytosol] + Salmochelin-S4 [extracellular space]
   MetaNetX MNXR104261

578. S-2-hydroxyglutarate oxidase (SHGO)
   (S)-2-Hydroxyglutarate + O2 => 2-Oxoglutarate + Hydrogen peroxide  (cytosol)

579. Shikimate transport via diffusion (extracellular to periplasm) (SKMtex)
   Shikimate [extracellular space] <=> Shikimate [periplasm]
   MetaNetX MNXR104394

580. Shikimate transport in via proton symport (periplasm) (SKMt2pp)
   H+ [periplasm] + Shikimate [periplasm] => H+ [cytosol] + Shikimate [cytosol]
   Genes: ROTMU0001_RS02515
   Rhea 28971, 28972; MetaNetX MNXR104393

581. Sulfite transport via diffusion (extracellular to periplasm) (SO3tex)
   Sulfite [extracellular space] <=> Sulfite [periplasm]
   MetaNetX MNXR104460

582. Sulfite transport via ABC system (periplasm) (SO3abcpp)
   ATP [cytosol] + H2O [cytosol] + Sulfite [periplasm] => ADP [cytosol] + H+ [cytosol] + Phosphate [cytosol] + Sulfite [cytosol]
   Genes: ROTMU0001_RS05005
   MetaNetX MNXR104458

583. Sucrose transport in via proton symport (SUCRt2)
   H+ [extracellular space] + Sucrose [extracellular space] => H+ [cytosol] + Sucrose [cytosol]
   MetaNetX MNXR104640

584. Sulfoacetate transport via ABC system (SULAabc)
   ATP [cytosol] + H2O [cytosol] + Sulfoacetate [extracellular space] => ADP [cytosol] + H+ [cytosol] + Phosphate [cytosol] + Sulfoacetate [cytosol]
   Genes: ROTMU0001_RS08405
   MetaNetX MNXR104645

585. Sulfur diffusion (St)
   Sulfur [extracellular space] <=> Sulfur [cytosol]
   Genes: none (spontaneous)
   MetaNetX MNXR138845

586. Tetrathionate transport via diffusion extracellular to periplasm (TETtex)
   Tetrathionate [periplasm] => Tetrathionate [extracellular space]
   MetaNetX MNXR104796

587. Thymine reversible transport via facilated diffusion (THYMt)
   Thymine [extracellular space] <=> Thymine [cytosol]
   MetaNetX MNXR104853

588. Trehalose transport via diffusion (extracellular to periplasm) (TREtex)
   Trehalose [extracellular space] <=> Trehalose [periplasm]
   Rhea 17629, 17630; MetaNetX MNXR104933

589. L-tryptophan transport via diffusion (extracellular to periplasm) (TRPtex)
   L-Tryptophan [extracellular space] <=> L-Tryptophan [periplasm]
   MetaNetX MNXR104949

590. L-tryptophan reversible transport via proton symport (periplasm) (TRPt2rpp)
   H+ [periplasm] + L-Tryptophan [periplasm] => H+ [cytosol] + L-Tryptophan [cytosol]
   Genes: ROTMU0001_RS08720
   Rhea 28879, 28880; MetaNetX MNXR104950

591. Tetradecanoate transport via facilitated irreversible diffusion (extracellular to periplasm) (TTDCAtexi)
   Tetradecanoate (n-C14:0) [extracellular space] => Tetradecanoate (n-C14:0) [periplasm]
   MetaNetX MNXR99092

592. L-tyrosine transport via diffusion (extracellular to periplasm) (TYRtex)
   L-Tyrosine [extracellular space] <=> L-Tyrosine [periplasm]
   MetaNetX MNXR105002

593. L-tyrosine reversible transport via proton symport (periplasm) (TYRt2rpp)
   H+ [periplasm] + L-Tyrosine [periplasm] => H+ [cytosol] + L-Tyrosine [cytosol]
   Genes: ROTMU0001_RS08720
   Rhea 28875, 28876; MetaNetX MNXR105003

594. UAGHD
   H+ + NADH + UDP-N-acetyl-3-O-(1-carboxyvinyl)-D-glucosamine => NAD+ + UDP-N-acetylmuramate  (cytosol)

595. Uracil transport via facilated diffusion (URAt)
   Uracil [extracellular space] <=> Uracil [cytosol]
   Rhea 27318, 27319; MetaNetX MNXR105147

596. L valine reversible transport via proton symport (VALt2r)
   H+ [extracellular space] + L-Valine [extracellular space] => H+ [cytosol] + L-Valine [cytosol]
   Genes: ROTMU0001_RS05105 or (ROTMU0001_RS05105 and ROTMU0001_RS05110)
   MetaNetX MNXR105188

597. D-xylose transport via ABC system (XYLabc)
   ATP [cytosol] + H2O [cytosol] + D-Xylose [extracellular space] => ADP [cytosol] + H+ [cytosol] + Phosphate [cytosol] + D-Xylose [cytosol]
   Genes: ROTMU0001_RS08560
   Rhea 29899, 29900; MetaNetX MNXR105268

598. D xylose reversible transport (XYLt)
   D-Xylose [extracellular space] <=> D-Xylose [cytosol]
   MetaNetX MNXR105270

599. Dihydoorotic acid dehydrogenase NAD (DHORD6)
   (S)-Dihydroorotate + NAD+ => H+ + NADH + Orotate  (cytosol)

600. Thiamin phosphatase (THMP), EC 3.1.3.2
   H2O + Thiamin monophosphate => Phosphate + Thiamin  (cytosol)
   MetaNetX MNXR138861

601. Thiamine transprot (passive - red blood cell) (THMtrbc)
   Thiamin [extracellular space] <=> Thiamin [cytosol]
   MetaNetX MNXR131128

602. Acetylglutamate kinase (ACGK_1)
   N-Acetyl-L-glutamate + ATP => N-Acetyl-L-glutamyl 5-phosphate + ADP  (cytosol)

603. Anthranilate synthase (NH3) (ANSN)
   Chorismate + Ammonia => Anthranilate + H2O + Pyruvate  (cytosol)

604. Dihydroneopterin aldolase (DHNPA_1), EC 4.1.2.25
   Dihydroneopterin => 2 Amino 4 hydroxy 6 hydroxymethyl 7 8 dihydropteridine + Glycolaldehyde  (cytosol)
   Genes: folB
   MetaNetX MNXR138235

605. Dihydropteroate synthase (DHPS), EC 2.5.1.15
   2 Amino 4 hydroxy 6 hydroxymethyl 7 8 dihydropteridine + 4-Aminobenzoate => Dihydropteroate + H2O  (cytosol)
   Genes: folP
   MetaNetX MNXR142732

606. Ferredoxin---NADP+ reductase (FNOR), EC 1.18.1.2
   2 Reduced ferredoxin + H+ + NADP+ <=> 2 Oxidized ferredoxin + NADPH  (cytosol)
   KEGG R01195; MetaNetX MNXR99609

607. GSEALD, EC 1.2.1.88
   L-Glutamate 1-semialdehyde + H2O + NADP+ => L-Glutamate + 2 H+ + NADPH  (cytosol)
   Genes: ROTMU0001_RS01385

608. (2S)-2-isopropyl-3-oxosuccinate decarboxylation (spontaneous) (IPMD2)
   (2S)-2-isopropyl-3-oxosuccinate + H+ => 4-Methyl-2-oxopentanoate + CO2  (cytosol)

609. MRF
   Reduced ferredoxin + 3 H+ + 5,10-Methylenetetrahydrofolate => 5-Methyltetrahydrofolate + Oxidized ferredoxin  (cytosol)

610. Sulfate transport via ABC system (SULabc), EC 3.6.3.25
   ATP [cytosol] + H2O [cytosol] + Sulfate [extracellular space] => ADP [cytosol] + H+ [cytosol] + Phosphate [cytosol] + Sulfate [cytosol]
   Rhea 10192, 10193; MetaNetX MNXR104655

611. Adentylate kinase (GTP) (ADK3), EC 2.7.4.10, 2.7.4.4
   AMP + GTP <=> ADP + GDP  (cytosol)
   Rhea 29863, 29864; MetaNetX MNXR95452

612. ATP synthase (four protons for one ATP) (periplasm) (ATPS4rpp), EC 3.6.3.14
   ADP [cytosol] + 4 H+ [periplasm] + Phosphate [cytosol] <=> ATP [cytosol] + H2O [cytosol] + 3 H+ [cytosol]
   Genes: atpB and atpE and ROTMU0001_RS01740 and ROTMU0001_RS01745 and atpA and ROTMU0001_RS01755 and atpD
   MetaNetX MNXR96136

613. L-arabinose transport via diffusion (extracellular to periplasm) (ARBtex)
   L-Arabinose [extracellular space] => L-Arabinose [periplasm]
   MetaNetX MNXR95913

614. L-arabinose transport via proton symport (periplasm) (ARBt2rpp)
   L-Arabinose [periplasm] + H+ [periplasm] => L-Arabinose [cytosol] + H+ [cytosol]
   Genes: ROTMU0001_RS07640
   MetaNetX MNXR95936

615. D-galactose transport in via proton symport (periplasm) (GALt2pp)
   D-Galactose [periplasm] + H+ [periplasm] => D-Galactose [cytosol] + H+ [cytosol]
   Genes: ROTMU0001_RS07640
   Rhea 29019, 29020; MetaNetX MNXR100026

616. D-galactose transport via diffusion (extracellular to periplasm) (GALtex)
   D-Galactose [periplasm] <=> D-Galactose [extracellular space]
   Rhea 34915, 34916; MetaNetX MNXR100025

617. L-aspartate transport via diffusion (extracellular to periplasm) (ASPtex)
   L-Aspartate [periplasm] => L-Aspartate [extracellular space]
   MetaNetX MNXR96107

618. L-fucose transport via diffusion (extracellular to periplasm) (FUCtex)
   L-Fucose [periplasm] <=> L-Fucose [extracellular space]
   MetaNetX MNXR99704

619. L-fucose transport in via proton symport (periplasm) (FUCtpp)
   L-Fucose [periplasm] + H+ [periplasm] <=> L-Fucose [cytosol] + H+ [cytosol]
   Genes: ROTMU0001_RS07640
   MetaNetX MNXR99703

620. D-glucuronate transport via proton symport, reversible (periplasm) (GLCURt2rpp)
   D-Glucuronate [periplasm] + H+ [periplasm] <=> D-Glucuronate [cytosol] + H+ [cytosol]
   Genes: ROTMU0001_RS07640
   Rhea 28955, 28956; MetaNetX MNXR100234

621. D-glucuronat transport via diffusion (extracellular to periplasm) (GLCURtex)
   D-Glucuronate [periplasm] <=> D-Glucuronate [extracellular space]
   MetaNetX MNXR100235

622. L-rhamnose transport via proton symport (periplasm) (RMNtpp)
   L-Rhamnose [periplasm] + H+ [periplasm] <=> L-Rhamnose [cytosol] + H+ [cytosol]
   Genes: ROTMU0001_RS07640
   Rhea 29947, 29948; MetaNetX MNXR104041

623. L-rhamnose transport via diffusion (extracellular to periplasm) (RMNtex)
   L-Rhamnose [periplasm] <=> L-Rhamnose [extracellular space]
   Rhea 34995, 34996; MetaNetX MNXR104042

624. Ammonia transport via diffusion (NH3tex)
   Ammonia [cytosol] => Ammonia [extracellular space]

625. Nitrate transport (NO3t)
   Ammonia [cytosol] => Nitrate [extracellular space]
   Genes: ROTMU0001_RS04530
   Rhea 34923, 34924; MetaNetX MNXR101992

626. Diphosphate transport in via ABC system (PPIabc)
   Diphosphate [extracellular space] + ATP [cytosol] + H2O [cytosol] => ADP [cytosol] + H+ [cytosol] + Phosphate [cytosol] + Diphosphate [cytosol]
   MetaNetX MNXR103111

627. TMP transport inout via proton symport (TMPt6)
   Trimetaphosphate [extracellular space] + H+ [extracellular space] <=> Trimetaphosphate [cytosol] + H+ [cytosol]
   MetaNetX MNXR104909

628. Trimetaphosphate hydrolase (TMPHi)
   H2O + Trimetaphosphate => H+ + Inorganic triphosphate  (cytosol)
   MetaNetX MNXR104906

629. 3-Sulfino-L-alanine transport in via proton symport (periplasm) (SULFCYSpp)
   3-Sulfino-L-alanine [periplasm] + H+ [periplasm] => 3-Sulfino-L-alanine [cytosol] + H+ [cytosol]
   Genes: WP_013397499.1 or WP_115333598.1 or WP_013398742.1

630. Cysteine desulfurase: sufS (SULFCYS)
   3-Sulfino-L-alanine + H2O => L-Alanine + H+ + Sulfite  (cytosol)
   Genes: WP_013398643.1

631. Cysteinesulfinic acid dehydrogenase (SALADEHY)
   NAD+ + 3-Sulfino-L-alanine + H2O <=> L-Cysteate + NADH + H+  (cytosol)
   KEGG R02434

632. L-Cysteate transport via diffusion (extracellular to cytosol) (LCYStex)
   L-Cysteate [cytosol] => L-Cysteate [extracellular space]

633. 3-Sulfino-L-alanine carboxy-lyase (SALA3CBOXL), EC 4.1.1.29
   3-Sulfino-L-alanine + H+ => Hypotaurine + CO2  (cytosol)
   KEGG R02466

634. Hypotaurine transport via diffusion (extracellular to cytosol) (HYPOtex)
   Hypotaurine [cytosol] <=> Hypotaurine [extracellular space]

635. Hypotaurine:NAD+ oxidoreductase Taurine and hypotaurine metabolism (r0381), EC 1.14.13.8
   Hypotaurine + H+ + NADPH + O2 => H2O + NADP+ + Taurine  (cytosol)
   KEGG R12959; MetaNetX MNXR105333

636. Taurine transport via ABC system (TAURabc), EC 3.6.3.36
   ADP [cytosol] + H+ [cytosol] + Phosphate [cytosol] + Taurine [cytosol] => ATP [cytosol] + H2O [cytosol] + Taurine [extracellular space]
   Genes: ROTMU0001_RS08405
   Rhea 14613, 14614; MetaNetX MNXR104732

637. 3-Sulfino-L-alanine transport via ABC transporter (SULFCYSabc)
   3-Sulfino-L-alanine [periplasm] + ATP [cytosol] + H2O [cytosol] => ADP [cytosol] + H+ [cytosol] + 3-Sulfino-L-alanine [cytosol] + Phosphate [cytosol]
   Genes: WP_004005123.1 or WP_004005126.1 or WP_013397708.1 or WP_013397707.1

638. Cysteamine:oxygen oxidoreductase (CYSAMO), EC 1.13.11.19
   Cysteamine + O2 => H+ + Hypotaurine  (cytosol)
   KEGG R02467; MetaNetX MNXR96988

639. Cysteamine transport via diffusion (extracellular to cytosol) (CYSAMOtex)
   Cysteamine [cytosol] <=> Cysteamine [extracellular space]

640. Carbamoyl phosphate transport (CBPtex)
   Carbamoyl phosphate [extracellular space] <=> Carbamoyl phosphate [cytosol]

641. Transport of 2-Phospho-D-Glycerate (2PGtr)
   D-Glycerate 2-phosphate [cytosol] => D-Glycerate 2-phosphate [extracellular space]

642. Transport of 3-Phospho-D-Glycerate (3PGtr)
   D-Glycerate 3-phosphate [extracellular space] <=> 3-Phospho-D-glycerate [cytosol]

643. 3-Sulfino-L-alanine transport via diffusion (extracellular to periplasm) (SULFCYStex)
   3-Sulfino-L-alanine [periplasm] <=> 3-Sulfino-L-alanine [extracellular space]
   Genes: WP_013397499.1 or WP_115333598.1 or WP_013398742.1

644. Transport of D-Glucose 1-phosphate (G1Ppp)
   D-Glucose 1-phosphate [cytosol] + H+ [cytosol] => D-Glucose 1-phosphate [extracellular space] + H+ [extracellular space]
   Genes: ROTMU0001_RS07640

645. MAN1P transport inout via proton symport (MAN1Pt6)
   D-Mannose 1-phosphate [cytosol] + H+ [cytosol] => D-Mannose 1-phosphate [extracellular space] + H+ [extracellular space]
   Genes: ROTMU0001_RS07640
   MetaNetX MNXR101377

646. CMP transport inout via proton symport (CMPpp)
   CMP [cytosol] <=> CMP [extracellular space]

647. AMP transport (AMPt)
   AMP [cytosol] => AMP [extracellular space]
   MetaNetX MNXR95830

648. Metanesulfonate reductase (MSULR), EC 1.8.2.2
   3 NADP+ + 3 H2O + Methanethiol => 4 H+ + Methanesulfonate + 3 NADPH  (cytosol)
   MetaNetX MNXR101743

649. Arsenate reversible transport via symport (periplasm) (ASO4rt2rpp)
   Arsenate [periplasm] + H+ [periplasm] => Arsenate [cytosol] + H+ [cytosol]
   Genes: ROTMU0001_RS00895
   MetaNetX MNXR96074

650. Arsenate transporter via sodium antiport (periplasm) (ASO4t4pp)
   Arsenate [cytosol] + Sodium [periplasm] => Arsenate [periplasm] + Sodium [cytosol]
   MetaNetX MNXR96075

651. Release of biotin across the basolatral membrane (BTNTe)
   Biotin [cytosol] <=> Biotin [extracellular space]
   Rhea 28458, 28459; MetaNetX MNXR96333

652. Biotin uptake (BTNt2i)
   Biotin [extracellular space] + H+ [extracellular space] => Biotin [cytosol] + H+ [cytosol]
   Genes: ROTMU0001_RS07905
   MetaNetX MNXR96334

653. Calcium transport via ABC system (CA2abc), EC 3.6.3.8, 3.6.3.-
   ATP [cytosol] + Calcium [extracellular space] + H2O [cytosol] => ADP [cytosol] + Calcium [cytosol] + H+ [cytosol] + Phosphate [cytosol]
   Genes: ROTMU0001_RS08615
   Rhea 18105, 18106; MetaNetX MNXR96434

654. Calcium efflux  via ABC system (CA2abc1), EC 3.6.3.8, 3.6.3.-
   ATP [cytosol] + Calcium [cytosol] + H2O [cytosol] => ADP [cytosol] + Calcium [extracellular space] + H+ [cytosol] + Phosphate [cytosol]
   Genes: ROTMU0001_RS08615
   Rhea 18105, 18106; MetaNetX MNXR96435

655. Cadmium (Cd+2) transport out via proton antiport (periplasm) (CD2t3pp)
   Cadmium [cytosol] + H+ [periplasm] => Cadmium [periplasm] + H+ [cytosol]
   Genes: ROTMU0001_RS02000
   Rhea 28739, 28740; MetaNetX MNXR96497

656. Cadmium (+2) transport in via permease (no H+) (CD2tpp)
   Cadmium [periplasm] => Cadmium [cytosol]
   Rhea 28707, 28708; MetaNetX MNXR96499

657. Chromate transport via ABC system (periplasm) (CRO4abcpp)
   ATP [cytosol] + Chromate [periplasm] + H2O [cytosol] => ADP [cytosol] + Chromate [cytosol] + H+ [cytosol] + Phosphate [cytosol]
   Genes: ROTMU0001_RS05005
   MetaNetX MNXR96912

658. Chromate transport out via proton antiport (cytoplasm to periplasm) (CRO4t3pp)
   Chromate [cytosol] + H+ [periplasm] => Chromate [periplasm] + H+ [cytosol]
   MetaNetX MNXR96913

659. Cupper transport via ton system  extracellular (CU2tonex)
   Copper [extracellular space] + H+ [periplasm] => Copper [periplasm] + H+ [cytosol]

660. Copper transport via ABC system (periplasm) (CUabcpp), EC 3.6.3.4
   ATP [cytosol] + Copper [periplasm] + H2O [cytosol] => ADP [cytosol] + Copper [cytosol] + H+ [cytosol] + Phosphate [cytosol]
   Genes: ettA and ROTMU0001_RS05695
   Rhea 10376, 10377; MetaNetX MNXR96952

661. Copper export via ATPase (Cut1), EC 3.6.3.4, 3.6.3.-
   ATP [cytosol] + Copper [cytosol] + H2O [cytosol] => ADP [cytosol] + Copper [extracellular space] + H+ [cytosol] + Phosphate [cytosol]
   Genes: ROTMU0001_RS01210 or ROTMU0001_RS06615
   Rhea 10376, 10377; MetaNetX MNXR96950

662. Menaquinol oxidase  71 protons (CYTB_B2)
   2 H+ [cytosol] + Menaquinol 7 [cytosol] + 0.5 O2 [cytosol] => H2O [cytosol] + 2 H+ [extracellular space] + Menaquinone 7 [cytosol]
   Genes: ROTMU0001_RS01885
   MetaNetX MNXR97037

663. NADH dehydrogenase  Menaquinone 7  no proton (NADH4)
   H+ + Menaquinone 7 + NADH => Menaquinol 7 + NAD+  (cytosol)
   Genes: ROTMU0001_RS07160
   Rhea 35559, 35560; MetaNetX MNXR101871

664. FRD5, EC 1.3.99.1
   Fumarate + Menaquinol 6 => Menaquinone 6 + Succinate  (cytosol)
   Genes: ROTMU0001_RS07215
   MetaNetX MNXR99640

665. NADPHQR
   H+ + Menaquinone 6 + NADPH => Menaquinol 6 + NADP+  (cytosol)
   Genes: ROTMU0001_RS02485
   MetaNetX MNXR101890

666. Fumarate reversible transport via symport (FUMt2r)
   Fumarate [extracellular space] + H+ [extracellular space] => Fumarate [cytosol] + H+ [cytosol]
   Genes: ROTMU0001_RS06765
   MetaNetX MNXR99713

667. FUMt3
   Fumarate [cytosol] + H+ [extracellular space] => Fumarate [extracellular space] + H+ [cytosol]
   MetaNetX MNXR99714

668. Glutathione export via ABC system (cytoplasm to periplasm) (GTHRDabc2pp)
   ATP [cytosol] + Reduced glutathione [cytosol] + H2O [cytosol] => ADP [cytosol] + Reduced glutathione [periplasm] + H+ [cytosol] + Phosphate [cytosol]
   Genes: ROTMU0001_RS03925 or ROTMU0001_RS01910
   Rhea 29787, 29788; MetaNetX MNXR100447

669. Reduced glutathione via ABC system (periplasm) (GTHRDabcpp)
   ATP [cytosol] + Reduced glutathione [periplasm] + H2O [cytosol] => ADP [cytosol] + Reduced glutathione [cytosol] + H+ [cytosol] + Phosphate [cytosol]
   Genes: ROTMU0001_RS08570 or (ROTMU0001_RS08570 and ROTMU0001_RS08590)
   Rhea 29787, 29788; MetaNetX MNXR100448

670. S-sulfo-L-cysteine sulfite lyase (SCYSSL)
   2 Reduced glutathione + S-Sulfo-L-cysteine => L-Cysteine + Oxidized glutathione + H+ + Sulfite  (cytosol)
   MetaNetX MNXR104299

671. L-homoserineserine efflux via proton symport (HOMt2pp)
   H+ [periplasm] + L-Homoserine [cytosol] => H+ [cytosol] + L-Homoserine [periplasm]
   Genes: ROTMU0001_RS00705
   Rhea 29003, 29004; MetaNetX MNXR100676

672. L homoserine via proton symport (HOMtpp)
   H+ [periplasm] + L-Homoserine [periplasm] => H+ [cytosol] + L-Homoserine [cytosol]

673. Nickle (Ni+2) transport out via proton antiport (periplasm) (NI2t3pp)
   H+ [periplasm] + Nickel [cytosol] => H+ [cytosol] + Nickel [periplasm]
   Genes: ROTMU0001_RS02000
   MetaNetX MNXR101956

674. Nickel transport via ABC system (uptake, periplasm) (NI2uabcpp), EC 3.6.3.24
   ATP [cytosol] + H2O [cytosol] + Nickel [periplasm] => ADP [cytosol] + H+ [cytosol] + Nickel [cytosol] + Phosphate [cytosol]
   Genes: ROTMU0001_RS07910 or ROTMU0001_RS08585 or ROTMU0001_RS08590
   Rhea 15557, 15558; MetaNetX MNXR101959

675. Nickel transport in/out via permease(noH+) (NIt5)
   Nickel [cytosol] <=> Nickel [extracellular space]
   Rhea 29831, 29832; MetaNetX MNXR101958

676. Nickel transport via ABC system (NIabc), EC 3.6.3.24
   ATP [cytosol] + H2O [cytosol] + Nickel [extracellular space] => ADP [cytosol] + H+ [cytosol] + Nickel [cytosol] + Phosphate [cytosol]
   Genes: ROTMU0001_RS03870
   Rhea 15557, 15558; MetaNetX MNXR101959

677. Spermidine transport via ABC system (SPMDabc), EC 3.6.3.31
   ATP [cytosol] + H2O [cytosol] + Spermidine [extracellular space] => ADP [cytosol] + H+ [cytosol] + Phosphate [cytosol] + Spermidine [cytosol]
   Genes: ROTMU0001_RS08455
   Rhea 29999, 30000; MetaNetX MNXR104494

678. Spermidine transport in via proton antiport (SPMDt3i)
   H+ [extracellular space] + Spermidine [cytosol] => H+ [cytosol] + Spermidine [extracellular space]
   Genes: ROTMU0001_RS08235
   Rhea 28735, 28736; MetaNetX MNXR104497

679. Spermidine transport via diffusion (extracellular to periplasm) (SPMDtex)
   Spermidine [extracellular space] <=> Spermidine [periplasm]
   Rhea 35039, 35040; MetaNetX MNXR104495

680. Spermidine transport via ABC system (periplasm) (SPMDabcpp), EC 3.6.3.31
   ATP [cytosol] + H2O [cytosol] + Spermidine [periplasm] => ADP [cytosol] + H+ [cytosol] + Phosphate [cytosol] + Spermidine [cytosol]
   Genes: ROTMU0001_RS05005
   Rhea 29999, 30000; MetaNetX MNXR104494

681. L-threonine transport via ABC system (THRabc)
   ADP [cytosol] + H+ [cytosol] + Phosphate [cytosol] + L-Threonine [cytosol] => ATP [cytosol] + H2O [cytosol] + L-Threonine [extracellular space]
   Genes: (ROTMU0001_RS08335 and ROTMU0001_RS08340) or (ROTMU0001_RS04190 and ROTMU0001_RS04195 and ROTMU0001_RS04200) or (ROTMU0001_RS05180 and ROTMU0001_RS05185 and ROTMU0001_RS05195)
   MetaNetX MNXR104849

682. L-threonine efflux transport via proton antiport (periplasm) (THRt2pp)
   H+ [periplasm] + L-Threonine [cytosol] => H+ [cytosol] + L-Threonine [periplasm]
   Genes: ROTMU0001_RS00705
   Rhea 28995, 28996; MetaNetX MNXR104851

683. L-threonine  via sodium symport (periplasm) (THRt4pp)
   Sodium [periplasm] + L-Threonine [periplasm] => Sodium [cytosol] + L-Threonine [cytosol]
   Genes: ROTMU0001_RS08200
   MetaNetX MNXR104842

684. L threonine reversible transport via proton symport (THRt2r)
   H+ [cytosol] + L-Threonine [cytosol] => H+ [extracellular space] + L-Threonine [extracellular space]
   Genes: ROTMU0001_RS03185 or ROTMU0001_RS08715 or ROTMU0001_RS02400 or WP_155115061.1 or ROTMU0001_RS07320 or ROTMU0001_RS02250 or ROTMU0001_RS05125 or ROTMU0001_RS08720
   Rhea 28883, 28884; MetaNetX MNXR104850

685. Toluene transport in via proton symport (TOLt2pp)
   H+ [periplasm] + Toluene [periplasm] => H+ [cytosol] + Toluene [cytosol]
   MetaNetX MNXR104916

686. Toluene  transport out via proton antiport  cytosolperiplasm (TOLt7)
   H+ [periplasm] + Toluene [cytosol] => H+ [cytosol] + Toluene [periplasm]

687. Zinc (Zn+2) transport out via proton antiport (periplasm) (ZN2t3pp)
   H+ [periplasm] + Zinc [cytosol] => H+ [cytosol] + Zinc [periplasm]
   Genes: ROTMU0001_RS02000
   Rhea 28839, 28840; MetaNetX MNXR105278

688. Zinc (Zn+2) transport via ABC system (periplasm) (ZNabcpp), EC 3.6.3.5
   ATP [cytosol] + H2O [cytosol] + Zinc [periplasm] => ADP [cytosol] + H+ [cytosol] + Phosphate [cytosol] + Zinc [cytosol]
   Genes: ROTMU0001_RS03040 or ROTMU0001_RS05690 or ROTMU0001_RS06995 or (ettA and ROTMU0001_RS05695)
   Rhea 29795, 29796; MetaNetX MNXR105281

689. Zinc transport out via antiport (ZN2t4)
   H+ [extracellular space] + Potassium [extracellular space] + Zinc [cytosol] => H+ [cytosol] + Potassium [cytosol] + Zinc [extracellular space]
   Genes: ROTMU0001_RS04040
   MetaNetX MNXR105279

690. Zinc transport via ABC system (ZNabc), EC 3.6.3.5
   ATP [cytosol] + H2O [cytosol] + Zinc [extracellular space] => ADP [cytosol] + H+ [cytosol] + Phosphate [cytosol] + Zinc [cytosol]
   Genes: ROTMU0001_RS05695 or (ROTMU0001_RS02990 and ROTMU0001_RS03000)
   Rhea 29795, 29796; MetaNetX MNXR105281